Organism: Symbiobacterium thermophilum (strain DSM 24528 / JCM 14929 / IAM 14863 / T)

Sub-pathway: 5-aminolevulinate from L-glutamyl-tRNA(Glu)
Step 2 of 2: Glutamate-1-semialdehyde 2,1-aminomutase, gene hemL (STH2790), UniProt Q67KM3, EC 5.4.3.8
  (S)-4-amino-5-oxopentanoate = 5-aminolevulinate [RHEA:14265]
  Cofactors: pyridoxal 5'-phosphate
  Location: Cytoplasm
  Evidence for the pathway: by sequence model

Pathway: protoporphyrin-IX biosynthesis (porphyrin-containing compound metabolism) in Symbiobacterium thermophilum (strain DSM 24528 / JCM 14929 / IAM 14863 / T).
